Melatonin
Bos taurus, Comparative Toxicogenomics Database, MeSH D008550

Melatonin analog results in increased expression of mRNA:
- CAT, GPX1, MCL1, SOD1, SOD2 (PMID 27233482)

Melatonin results in increased expression of mRNA:
- CAT, GPX1, MCL1, SOD1, SOD2 (PMID 27233482)

Melatonin analog results in decreased expression of mRNA:
- BAX, CASP3, SHC1 (PMID 27233482)

Melatonin results in decreased expression of mRNA:
- BAX, CASP3, SHC1 (PMID 27233482)

Interactions in context:
- Melatonin inhibits the reaction [perhydroxyl radical results in decreased activity of ALPI protein] (PMID 17705259)
- Melatonin inhibits the reaction [Reactive Oxygen Species results in decreased activity of ALPI protein] (PMID 17705259)

Effects on cell and tissue processes:
- Melatonin analog results in decreased apoptotic process, in Oocytes (PMID 27233482)
- Melatonin results in decreased apoptotic process, in Oocytes (PMID 27233482)
- Melatonin analog results in increased blastocyst formation, in Oocytes (PMID 27233482)
- Melatonin results in increased blastocyst formation, in Oocytes (PMID 27233482)
- Melatonin inhibits the reaction [EGF protein results in increased cell population proliferation], in Retinal Pigment Epithelium, Cells, Cultured (PMID 8390974)
- Melatonin analog results in decreased reactive oxygen species biosynthetic process, in Oocytes (PMID 27233482)
- Melatonin results in decreased reactive oxygen species biosynthetic process, in Oocytes (PMID 27233482)
